Reaction: Alpha-L-Arabinan (3 subunits) (MNXM148045) [side 1] = Alpha-L-Arabinan (3 subunits) (MNXM148045) [side 2]
Mass and charge balanced. Transport between compartments.
Compounds:
- Alpha-L-Arabinan (3 subunits) (MNXM148045; biggM:araban__L)

The same reaction in each source database:
- BiGG: Alpha-L-Arabinan (3 subunits) [model boundary] = Alpha-L-Arabinan (3 subunits) [extracellular]

Names: Alpha-L-Arabinan (3 subunits) exchange

Source identifiers: BiGG EX_araban__L_e
MetaNetX MNXR142928
